Organism: Streptococcus pyogenes serotype M12 (strain MGAS2096)

Sub-pathway: L-glutamate 5-semialdehyde from L-glutamate
Step 1 of 2: Glutamate 5-kinase, gene proB (MGAS2096_Spy1394), UniProt Q1JAG2, EC 2.7.2.11
  L-glutamate + ATP = L-glutamyl 5-phosphate + ADP [RHEA:14877]
  Location: Cytoplasm
  Function: Catalyzes the transfer of a phosphate group to glutamate to form L-glutamate 5-phosphate.
  Evidence for the pathway: by sequence model
Step 2 of 2: Gamma-glutamyl phosphate reductase, gene proA (MGAS2096_Spy1393), UniProt Q1JAG3, EC 1.2.1.41
  L-glutamate 5-semialdehyde + phosphate + NADP(+) = L-glutamyl 5-phosphate + NADPH + H(+) [RHEA:19541]
  Location: Cytoplasm
  Evidence for the pathway: by sequence model

Pathway: L-proline biosynthesis (amino-acid biosynthesis) in Streptococcus pyogenes serotype M12 (strain MGAS2096).
